Pathway figure: Interleukin 6 Alters Localization of hMSH3, Leading to DNA Mismatch Repair Defects in Colorectal Cancer Cells
Paper: PMC4339542
Text mining of the figure suggests these Homo sapiens genes: JAK1, STAT3, TF
